Organism: Rhodopseudomonas palustris (strain TIE-1)

Sub-pathway: pyruvate from D-glyceraldehyde 3-phosphate
Step 4 of 5: Enolase, gene eno (Rpal_3216), UniProt B3Q6L0, EC 4.2.1.11
  (2R)-2-phosphoglycerate = phosphoenolpyruvate + H2O [RHEA:10164]
  Cofactors: Mg(2+)
  Location: Cytoplasm. Secreted. Cell surface
  Function: Catalyzes the reversible conversion of 2-phosphoglycerate (2-PG) into phosphoenolpyruvate (PEP). It is essential for the degradation of carbohydrates via glycolysis.
  Evidence for the pathway: by sequence model

Pathway: glycolysis (carbohydrate degradation) in Rhodopseudomonas palustris (strain TIE-1).
